SEED subsystem: Cyanophycin Metabolism

Functional roles, each with the reactions it catalyses.

Asparagine synthetase [glutamine-hydrolyzing] (EC 6.3.5.4)
  rxn00416: H2O + ATP + L-Aspartate + L-Glutamine <=> PPi + AMP + L-Glutamate + H+ + L-Asparagine
Glutamate--cysteine ligase (EC 6.3.2.2)
  rxn00646: ATP + L-Glutamate + L-Cysteine => ADP + Phosphate + H+ + gamma-Glutamylcysteine

Class: Amino Acids and Derivatives > Arginine; urea cycle, polyamines